Organism: Chlamydia trachomatis serovar L2 (strain ATCC VR-902B / DSM 19102 / 434/Bu)

Sub-pathway: L-seryl-tRNA(Sec) from L-serine and tRNA(Sec)
Step 1 of 1: Serine--tRNA ligase, gene serS (CTL0098), UniProt B0B8V5, EC 6.1.1.11
  tRNA(Ser) + L-serine + ATP = L-seryl-tRNA(Ser) + AMP + diphosphate + H(+) [RHEA:12292]
  tRNA(Sec) + L-serine + ATP = L-seryl-tRNA(Sec) + AMP + diphosphate + H(+) [RHEA:42580]
  Location: Cytoplasm
  Function: Catalyzes the attachment of serine to tRNA(Ser). Is also able to aminoacylate tRNA(Sec) with serine, to form the misacylated tRNA L-seryl-tRNA(Sec), which will be further converted into selenocysteinyl-tRNA(Sec).
  Evidence for the pathway: by sequence model

Pathway: selenocysteinyl-tRNA(Sec) biosynthesis (aminoacyl-trna biosynthesis) in Chlamydia trachomatis serovar L2 (strain ATCC VR-902B / DSM 19102 / 434/Bu).
